# ywbB

Organism: Bacillus subtilis 168
Source: DBTBS 4.1

Genes
Genes Synonyms Direction Genome position Function COG ID
ywbB ipa-17d - 3937553..3938230

 

Operon evidence: Genome analysis; downstream gene is on the opposite strand
Reference: Presecan E, et al. (1997)

Promoters

No Data

Terminator

Terminator sequence Absolute position Position from stop codon Free energy [kcal/mol] Downstream of
AAAAAGAACGTACATCACAAAATGTACGTTCTTTATTTTTACCGCT
     >>>>>>>>>>      <<<<<<<<<<
3937523..3937548
5..30
-14.5
ywbB
